Reaction: Coenzyme A + 5'-O-[acetoxy(hydroxy)phosphoryl]adenosine <-> AMP + Acetyl-CoA (SABIO-RK)